iE2348C_1286: Lysine Metabolism
Organism: Escherichia coli O127:H6 str. E2348/69
3 reactions and 3 genes.

reaction | equation | compartment | EC | gene rule | PMID
OXPTNDH: Glutarate-semialdehyde:NAD+ oxidoreductase | H2O + NAD+ + 5-Oxopentanoate ⇌ Glutarate + 2 H+ + NADH | cytosol | 1.2.1.20 | E2348C_RS15670 | -
GLCOAS: Glutaryl-CoA synthetase | ATP + CoA + Glutarate → ADP + Glutaryl-CoA mitochondria + Phosphate | cytosol | 6.2.1.6 | E2348C_RS03230 | -
PPRDNDH: Piperideine dehydrogenase | 2 H2O + NAD+ + Piperideine → 5-Aminopentanoate + H+ + NADH | cytosol | 1.5.1 | E2348C_RS18305 | -